Two signaling pathways that Fish oil and Forskolin involved23–25
Exploration and practice of potential association prediction between diseases and drugs based on Swanson framework and bioinformatics. Yanhua Lv, et al. Sci Rep. 2024;14(NA). PMC11604654, F4

Two signaling pathways that Fish oil and Forskolin involved23–25.The red and green colors in the figure represent the positions of upregulated and downregulated differentially expressed genes, respectively. The darker the color, the stronger the expression.a The ovarian steroidogenesis pathway that Fish oil involved. b The MAPK signaling pathway that Forskolin involved

Candidate Homo sapiens genes, from OCR of the figure and alias matching: MT-CO2, INSR, STAR, LDLR, CYP19A1, FSHR, BMP15, BMP6
